Target: CCND2+CDK6
Organism: Homo sapiens
Identifier: complex of P30279_Q00534

Regulation collected from pathway and interaction resources:
- Signalling regulators without a cited paper, each inhibits CCND2+CDK6: CDKN1A, CDKN2A, CDKN2B [KEGG-MEDICUS]

Intercellular roles and location: intracellular